Target: ILF2+ILF3
Organism: Homo sapiens
Identifier: complex of Q12905_Q12906

Regulation collected from pathway and interaction resources:
- NFATC2 (Nuclear factor of activated T-cells, cytoplasmic 2) activates ILF2+ILF3 [SIGNOR; PMID 33555115]

Intercellular roles and location: ecm, intracellular